ARFRP1 (Homo sapiens): relations recorded in Comparative Toxicogenomics Database
Gene-to-gene relations here were derived automatically, often by joining two papers through a shared chemical. They need not mean that one gene acts on the other.

ARFRP1 is affected by CGP 52608 [PMID 28238834]; N(alpha)-methyl-L-tryptophan [PMID 31054353]; Selenium [PMID 19244175]; acrylamide [PMID 32763439]; aflatoxin B1 [PMID 30157460]; aristolochic acid A [PMID 33212167]; benzo[a]pyrene [PMID 27901495]; cisplatin [PMID 27392435]; cobalt dichloride [PMID 19376846]; formaldehyde [PMID 23649840]; fulvestrant [PMID 31601247]; iron dichloride [PMID 35984750]; urethane [PMID 28818685]; valproic acid [PMID 29154799, 37505509].
ARFRP1 is in a complex with RORA.